A human signalling or metabolic network element (an asterisk marks a variant)

Definition:
HA -> PRKCA -> RAF

Steps:
1. HA activates PRKCA.
2. PRKCA activates RAF (ARAF, BRAF, RAF1).

Perturbants:
  K19251 (HA)  HA; Influenza A virus hemagglutinin

Genes:
  PRKCA; protein kinase C alpha (GeneID 5578)
  ARAF; A-Raf proto-oncogene, serine/threonine kinase (GeneID 369)
  BRAF; B-Raf proto-oncogene, serine/threonine kinase (GeneID 673)
  RAF1; Raf-1 proto-oncogene, serine/threonine kinase (GeneID 5894)

Name of this network: IAV HA to ERK signaling pathway
KEGG network element N00744, Homo sapiens
Type: Pathogen

Network maps:
  Influenza A virus (IAV) (nt06170)

Pathways:
  Influenza A (hsa05164)

Diseases:
  Influenza (H00398)

References:
  Dai X et al. Host cellular signaling induced by influenza virus. Sci China Life Sci 54:68-74 (2011) doi:10.1007/s11427-010-4116-z
  Ehrhardt C et al. Interplay between influenza A virus and the innate immune signaling. Microbes Infect 12:81-7 (2010) doi:10.1016/j.micinf.2009.09.007
  Marjuki H et al. Membrane accumulation of influenza A virus hemagglutinin triggers nuclear export of the viral genome via protein kinase Calpha-mediated activation of ERK signaling. J Biol Chem 281:16707-15 (2006) doi:10.1074/jbc.M510233200
  Marjuki H et al. Higher polymerase activity of a human influenza virus enhances activation of the hemagglutinin-induced Raf/MEK/ERK signal cascade. Virol J 4:134 (2007) doi:10.1186/1743-422X-4-134
